Organism: Homo sapiens
Category: Drug Action

Compounds and other labels in the diagram
Tolazoline

Pathway: Tolazoline Drug Metabolism Action Pathway (PW144904)